Target family: Src family
Class: enzyme

Members:
1. BLK proto-oncogene, Src family tyrosine kinase: BLK (BLK proto-oncogene, Src family tyrosine kinase)
2. FGR proto-oncogene, Src family tyrosine kinase: FGR (FGR proto-oncogene, Src family tyrosine kinase)
3. fyn related Src family tyrosine kinase: FRK (fyn related Src family tyrosine kinase)
4. FYN proto-oncogene, Src family tyrosine kinase: FYN (FYN proto-oncogene, Src family tyrosine kinase)
5. HCK proto-oncogene, Src family tyrosine kinase: HCK (HCK proto-oncogene, Src family tyrosine kinase)
6. LCK proto-oncogene, Src family tyrosine kinase: LCK (LCK proto-oncogene, Src family tyrosine kinase)
7. LYN proto-oncogene, Src family tyrosine kinase: LYN (LYN proto-oncogene, Src family tyrosine kinase)
8. protein tyrosine kinase 6: PTK6 (protein tyrosine kinase 6)
9. SRC proto-oncogene, non-receptor tyrosine kinase: SRC (SRC proto-oncogene, non-receptor tyrosine kinase)
10. src-related kinase lacking C-terminal regulatory tyrosine and N-terminal myristylation sites: SRMS (src-related kinase lacking C-terminal regulatory tyrosine and N-terminal myristylation sites)
11. YES proto-oncogene 1, Src family tyrosine kinase: YES1 (YES proto-oncogene 1, Src family tyrosine kinase)